Organism: Colletotrichum lindemuthianum (Bean anthracnose fungus) (Glomerella lindemuthiana)

Sub-pathway: pyruvate from D-glyceraldehyde 3-phosphate
Step 1 of 5: Glyceraldehyde-3-phosphate dehydrogenase, gene GPDA, UniProt P54117, EC 1.2.1.12
  D-glyceraldehyde 3-phosphate + phosphate + NAD(+) = (2R)-3-phospho-glyceroyl phosphate + NADH + H(+) [RHEA:10300]
  Location: Cytoplasm

Pathway: glycolysis (carbohydrate degradation) in Colletotrichum lindemuthianum (Bean anthracnose fungus) (Glomerella lindemuthiana).
